Pathway: L-threonine degradation via oxydo-reductase pathway
Organism: Ruegeria pomeroyi (strain ATCC 700808 / DSM 15171 / DSS-3) (Silicibacter pomeroyi)

Class: Amino-acid degradation

Sub-pathway: glycine from L-threonine
Step 1 of 2: L-threonine 3-dehydrogenase, gene tdh (SPO3359), UniProt Q5LN53, EC 1.1.1.103
  L-threonine + NAD(+) = (2S)-2-amino-3-oxobutanoate + NADH + H(+) [RHEA:13161]
  Cofactors: Zn(2+)
  Location: Cytoplasm
  Function: Catalyzes the NAD(+)-dependent oxidation of L-threonine to 2-amino-3-ketobutyrate.
  Evidence for the pathway: by similarity
